Curated chemical-gene interactions, Comparative Toxicogenomics Database
Organism: Ursus maritimus

The compound affects the secretion of protein:
- ALB (PMID 21903210)

Compound: Thyroxine (MeSH D013974)
